Enzyme class EC 6.2.1.-: Ligases > Forming carbon-sulfur bonds > Acid--thiol ligases

Members:

- EC 6.2.1.1: acetate--CoA ligase. acetate + ATP + CoA = acetyl-CoA + AMP + diphosphate
- EC 6.2.1.2: medium-chain acyl-CoA ligase. a medium-chain fatty acid + ATP + CoA = a medium-chain fatty acyl-CoA + AMP + diphosphate
- EC 6.2.1.3: long-chain-fatty-acid--CoA ligase. a long-chain fatty acid + ATP + CoA = a long-chain fatty acyl-CoA + AMP + diphosphate
- EC 6.2.1.4: succinate--CoA ligase (GDP-forming). GTP + succinate + CoA = succinyl-CoA + GDP + phosphate
- EC 6.2.1.5: succinate--CoA ligase (ADP-forming). succinate + ATP + CoA = succinyl-CoA + ADP + phosphate
- EC 6.2.1.6: glutarate--CoA ligase. glutarate + ATP + CoA = glutaryl-CoA + ADP + phosphate
- EC 6.2.1.7: cholate--CoA ligase. (1) cholate + ATP + CoA = choloyl-CoA + AMP + diphosphate. (2) (25R)-3alpha,7alpha,12alpha-trihydroxy-5beta-cholestan-26-oate + ATP + CoA = (25R)-3alpha,7alpha,12alpha-trihydroxy-5beta-cholestan-26-oyl-CoA + AMP + diphosphate
- EC 6.2.1.8: oxalate--CoA ligase. oxalate + ATP + CoA = oxalyl-CoA + AMP + diphosphate
- EC 6.2.1.9: malate--CoA ligase. (S)-malate + ATP + CoA = (S)-malyl-CoA + ADP + phosphate
- EC 6.2.1.10: acid--CoA ligase (GDP-forming). a carboxylate + GTP + CoA = an acyl-CoA + GDP + phosphate
- EC 6.2.1.11: biotin--CoA ligase. biotin + ATP + CoA = biotinyl-CoA + AMP + diphosphate
- EC 6.2.1.12: 4-coumarate--CoA ligase. (E)-4-coumarate + ATP + CoA = (E)-4-coumaroyl-CoA + AMP + diphosphate
- EC 6.2.1.13: acetate--CoA ligase (ADP-forming). acetate + ATP + CoA = acetyl-CoA + ADP + phosphate
- EC 6.2.1.14: 6-carboxyhexanoate--CoA ligase. heptanedioate + ATP + CoA = 6-carboxyhexanoyl-CoA + AMP + diphosphate
- EC 6.2.1.15: arachidonate--CoA ligase. (5Z,8Z,11Z,14Z)-eicosatetraenoate + ATP + CoA = (5Z,8Z,11Z,14Z)-eicosatetraenoyl-CoA + AMP + diphosphate
- EC 6.2.1.16: acetoacetate--CoA ligase. acetoacetate + ATP + CoA = acetoacetyl-CoA + AMP + diphosphate
- EC 6.2.1.17: propionate--CoA ligase. propanoate + ATP + CoA = propanoyl-CoA + AMP + diphosphate
- EC 6.2.1.18: citrate--CoA ligase. citrate + ATP + CoA = (3S)-citryl-CoA + ADP + phosphate
- EC 6.2.1.19: long-chain-fatty-acid--protein ligase. a long-chain fatty acid + L-cysteinyl-[protein] + ATP = an S-(long-chain fatty acyl)-L-cysteinyl-[protein] + AMP + diphosphate
- EC 6.2.1.20: long-chain-fatty-acid--[acyl-carrier-protein] ligase. a long-chain fatty acid + holo-[ACP] + ATP = a long-chain fatty acyl-[ACP] + AMP + diphosphate
- EC 6.2.1.21: Transferred entry: 6.2.1.30 (phenylacetate--CoA ligase)
- EC 6.2.1.22: [citrate (pro-3S)-lyase] ligase. holo-[citrate lyase ACP] + acetate + ATP = acetyl-[citrate lyase ACP] + AMP + diphosphate
- EC 6.2.1.23: dicarboxylate--CoA ligase. a dicarboxylate + ATP + CoA = omega-dicarboxyl-CoA + AMP + diphosphate
- EC 6.2.1.24: phytanate--CoA ligase. 3,7,11,15-tetramethylhexadecanoate + ATP + CoA = phytanoyl-CoA + AMP + diphosphate
- EC 6.2.1.25: benzoate--CoA ligase. benzoate + ATP + CoA = benzoyl-CoA + AMP + diphosphate
- EC 6.2.1.26: o-succinylbenzoate--CoA ligase. 2-succinylbenzoate + ATP + CoA = 2-succinylbenzoyl-CoA + AMP + diphosphate
- EC 6.2.1.27: 4-hydroxybenzoate--CoA ligase. 4-hydroxybenzoate + ATP + CoA = 4-hydroxybenzoyl-CoA + AMP + diphosphate
- EC 6.2.1.28: 3alpha,7alpha-dihydroxy-5beta-cholestanate--CoA ligase. (25R)-3alpha,7alpha-dihydroxy-5beta-cholestan-26-oate + ATP + CoA = (25R)-3alpha,7alpha-dihydroxy-5beta-cholestan-26-oyl-CoA + AMP + diphosphate
- EC 6.2.1.29: Transferred entry: 6.2.1.7 (cholate--CoA ligase)
- EC 6.2.1.30: phenylacetate--CoA ligase. 2-phenylacetate + ATP + CoA = phenylacetyl-CoA + AMP + diphosphate
- EC 6.2.1.31: 2-furoate--CoA ligase. 2-furoate + ATP + CoA = 2-furoyl-CoA + AMP + diphosphate
- EC 6.2.1.32: anthranilate--CoA ligase. anthranilate + ATP + CoA = anthraniloyl-CoA + AMP + diphosphate
- EC 6.2.1.33: 4-chlorobenzoate--CoA ligase. 4-chlorobenzoate + ATP + CoA = 4-chlorobenzoyl-CoA + AMP + diphosphate
- EC 6.2.1.34: trans-feruloyl-CoA synthase. (1) (E)-ferulate + ATP + CoA = (E)-feruloyl-CoA + ADP + phosphate. (2) (E)-ferulate + ATP + CoA = (E)-feruloyl-CoA + AMP + diphosphate
- EC 6.2.1.35: acetate--[acyl-carrier protein] ligase. holo-[ACP] + acetate + ATP = acetyl-[ACP] + AMP + diphosphate
- EC 6.2.1.36: 3-hydroxypropionyl-CoA synthase. 3-hydroxypropanoate + ATP + CoA = 3-hydroxypropanoyl-CoA + AMP + diphosphate
- EC 6.2.1.37: 3-hydroxybenzoate--CoA ligase. 3-hydroxybenzoate + ATP + CoA = 3-hydroxybenzoyl-CoA + AMP + diphosphate
- EC 6.2.1.38: (2,2,3-trimethyl-5-oxocyclopent-3-enyl)acetyl-CoA synthase. [(1R)-2,2,3-trimethyl-5-oxocyclopent-3-en-1-yl]acetate + ATP + CoA = [(1R)-2,2,3-trimethyl-5-oxocyclopent-3-enyl]acetyl-CoA + AMP + diphosphate
- EC 6.2.1.39: [butirosin acyl-carrier protein]--L-glutamate ligase. (1) holo-[BtrI ACP] + L-glutamate + ATP = gamma-L-glutamyl-[BtrI ACP] + ADP + phosphate. (2) 4-aminobutanoyl-[BtrI ACP] + L-glutamate + ATP = 4-(gamma-L-glutamylamino)butanoyl-[BtrI ACP] + ADP + phosphate + H(+)
- EC 6.2.1.40: 4-hydroxybutyrate--CoA ligase (AMP-forming). 4-hydroxybutanoate + ATP + CoA = 4-hydroxybutanoyl-CoA + AMP + diphosphate
- EC 6.2.1.41: 3-[(3aS,4S,7aS)-7a-methyl-1,5-dioxo-octahydro-1H-inden-4-yl]propanoate--CoA ligase. 3-[(3aS,4S,7aS)-7a-methyl-1,5-dioxo-octahydro-1H-inden-4-yl]propanoate + ATP + CoA = 3-[(3aS,4S,7aS)-7a-methyl-1,5-dioxo-octahydro-1H-inden-4-yl]propanoyl-CoA + AMP + diphosphate
- EC 6.2.1.42: 3-oxocholest-4-en-26-oate--CoA ligase. (25S)-3-oxocholest-4-en-26-oate + ATP + CoA = (25S)-3-oxocholest-4-en-26-oyl-CoA + AMP + diphosphate
- EC 6.2.1.43: 2-hydroxy-7-methoxy-5-methyl-1-naphthoate--CoA ligase. 2-hydroxy-7-methoxy-5-methyl-1-naphthoate + ATP + CoA = 2-hydroxy-7-methoxy-5-methyl-1-naphthoyl-CoA + AMP + diphosphate
- EC 6.2.1.44: 3-(methylthio)propionate--CoA ligase. 3-(methylsulfanyl)propanoate + ATP + CoA = 3-(methylsulfanyl)propanoyl-CoA + AMP + diphosphate
- EC 6.2.1.45: E1 ubiquitin-activating enzyme. ATP + ubiquitin + [E1 ubiquitin-activating enzyme]-L-cysteine = AMP + diphosphate + S-ubiquitinyl-[E1 ubiquitin-activating enzyme]-L-cysteine
- EC 6.2.1.46: L-allo-isoleucine--holo-[CmaA peptidyl-carrier protein] ligase. L-alloisoleucine + holo-[CmaA peptidyl-carrier protein] + ATP = L-alloisoleucyl-[CmaA peptidyl-carrier protein] + AMP + diphosphate
- EC 6.2.1.47: medium-chain-fatty-acid--[acyl-carrier-protein] ligase. a medium-chain fatty acid + holo-[ACP] + ATP = a medium-chain fatty acyl-[ACP] + AMP + diphosphate
- EC 6.2.1.48: carnitine--CoA ligase. (R)-carnitine + ATP + CoA = (R)-carnitinyl-CoA + AMP + diphosphate
- EC 6.2.1.49: long-chain fatty acid adenylyltransferase FadD28. holo-[mycocerosate synthase] + a long-chain fatty acid + ATP = a long-chain fatty acyl-[mycocerosate synthase] + AMP + diphosphate
- EC 6.2.1.50: 4-hydroxybenzoate adenylyltransferase FadD22. holo-[4-hydroxyphenylalkanoate synthase] + 4-hydroxybenzoate + ATP = 4-hydroxyphenyl-[4-hydroxyphenylalkanoate synthase] + AMP + diphosphate
- EC 6.2.1.51: 4-hydroxyphenylalkanoate adenylyltransferase FadD29. (1) 17-(4-hydroxyphenyl)heptadecanoate + holo-[(phenol)carboxyphthiodiolenone synthase] + ATP = 17-(4-hydroxyphenyl)heptadecanoyl-[(phenol)carboxyphthiodiolenone synthase] + AMP + diphosphate. (2) 19-(4-hydroxyphenyl)nonadecanoate + holo-[(phenol)carboxyphthiodiolenone synthase] + ATP = 19-(4-hydroxyphenyl)nonadecanoyl-[(phenol)carboxyphthiodiolenone synthase] + AMP + diphosphate
- EC 6.2.1.52: L-firefly luciferin--CoA ligase. firefly L-luciferin + ATP + CoA = L-firefly luciferyl-CoA + AMP + diphosphate
- EC 6.2.1.53: L-proline--[L-prolyl-carrier protein] ligase. holo-[peptidyl-carrier protein] + L-proline + ATP = L-prolyl-[peptidyl-carrier protein] + AMP + diphosphate
- EC 6.2.1.54: D-alanine--[D-alanyl-carrier protein] ligase. holo-[D-alanyl-carrier protein] + D-alanine + ATP = D-alanyl-[D-alanyl-carrier protein] + AMP + diphosphate
- EC 6.2.1.55: E1 SAMP-activating enzyme. ATP + [SAMP]-Gly-Gly + [E1 SAMP-activating enzyme]-L-cysteine = S-[[SAMP]-Gly-Gly]-[[E1 SAMP-activating enzyme]-L-cysteine] + AMP + diphosphate
- EC 6.2.1.56: 4-hydroxybutyrate--CoA ligase (ADP-forming). 4-hydroxybutanoate + ATP + CoA = 4-hydroxybutanoyl-CoA + ADP + phosphate
- EC 6.2.1.57: long-chain fatty acid adenylase/transferase FadD23. (1) holo-[(hydroxy)phthioceranic acid synthase] + octadecanoate + ATP = octadecanoyl-[(hydroxy)phthioceranic acid synthase] + AMP + diphosphate. (2) holo-[(hydroxy)phthioceranic acid synthase] + hexadecanoate + ATP = hexadecanoyl-[(hydroxy)phthioceranic acid synthase] + AMP + diphosphate
- EC 6.2.1.58: isophthalate--CoA ligase. isophthalate + ATP + CoA = isophthalyl-CoA + AMP + diphosphate
- EC 6.2.1.59: long-chain fatty acid adenylase/transferase FadD26. holo-[(phenol)carboxyphthiodiolenone synthase] + a long-chain fatty acid + ATP = a long-chain fatty acyl-[(phenol)carboxyphthiodiolenone synthase] + AMP + diphosphate
- EC 6.2.1.60: marinolic acid--CoA ligase. (1) ATP + a marinolic acid + CoA = AMP + diphosphate + a marinoloyl-CoA. (2) ATP + a pseudomonic acid + CoA = AMP + diphosphate + a pseudomonoyl-CoA
- EC 6.2.1.61: salicylate--[aryl-carrier protein] ligase. salicylate + holo-[ACP] + ATP = salicyl-[ACP] + AMP + diphosphate
- EC 6.2.1.62: 3,4-dihydroxybenzoate--[aryl-carrier protein] ligase. holo-[aryl-carrier protein] + 3,4-dihydroxybenzoate + ATP = 3,4-dihydroxybenzoyl-[aryl-carrier protein] + AMP + diphosphate
- EC 6.2.1.63: L-arginine--[L-arginyl-carrier protein] ligase. holo-[peptidyl-carrier protein] + L-arginine + ATP = L-arginyl-[peptidyl-carrier protein] + AMP + diphosphate
- EC 6.2.1.64: E1 NEDD8-activating enzyme. ATP + [NEDD8 protein] + [E1 NEDD8-activating enzyme]-L-cysteine = AMP + diphosphate + [E1 NEDD8-activating enzyme]-S-[NEDD8 protein]-yl-L-cysteine
- EC 6.2.1.65: salicylate--CoA ligase. salicylate + ATP + CoA = 2-hydroxybenzoyl-CoA + AMP + diphosphate
- EC 6.2.1.66: glyine--[glycyl-carrier protein] ligase. holo-[peptidyl-carrier protein] + glycine + ATP = glycyl-[peptidyl-carrier protein] + AMP + diphosphate
- EC 6.2.1.67: L-alanine--[L-alanyl-carrier protein] ligase. holo-[peptidyl-carrier protein] + L-alanine + ATP = L-alanyl-[peptidyl-carrier protein] + AMP + diphosphate
- EC 6.2.1.68: L-glutamate--[L-glutamyl-carrier protein] ligase. holo-[peptidyl-carrier protein] + L-glutamate + ATP = L-glutamyl-[peptidyl-carrier protein] + AMP + diphosphate
- EC 6.2.1.69: L-cysteine--[L-cysteinyl-carrier protein] ligase. holo-[peptidyl-carrier protein] + L-cysteine + ATP = L-cysteinyl-[peptidyl-carrier protein] + AMP + diphosphate
- EC 6.2.1.70: L-threonine--[L-threonyl-carrier protein] ligase. holo-[peptidyl-carrier protein] + L-threonine + ATP = L-threonyl-[peptidyl-carrier protein] + AMP + diphosphate
- EC 6.2.1.71: 2,3-dihydroxybenzoate--[aryl-carrier protein] ligase. 2,3-dihydroxybenzoate + holo-[ACP] + ATP = 2,3-dihydroxybenzoyl-[ACP] + AMP + diphosphate
- EC 6.2.1.72: L-serine--[L-seryl-carrier protein] ligase. holo-[peptidyl-carrier protein] + L-serine + ATP = L-seryl-[peptidyl-carrier protein] + AMP + diphosphate
- EC 6.2.1.73: L-tryptophan--[L-tryptophyl-carrier protein] ligase. holo-[peptidyl-carrier protein] + L-tryptophan + ATP = L-tryptophyl-[peptidyl-carrier protein] + AMP + diphosphate
- EC 6.2.1.74: 3-amino-5-hydroxybenzoate--[acyl-carrier protein] ligase. 3-amino-5-hydroxybenzoate + holo-[aryl-carrier protein] + ATP = 3-amino-5-hydroxybenzoyl-[aryl-carrier protein] + AMP + diphosphate
- EC 6.2.1.75: indoleacetate--CoA ligase. (indol-3-yl)acetate + ATP + CoA = (indol-3-yl)acetyl-CoA + AMP + diphosphate
- EC 6.2.1.76: malonate--CoA ligase. malonate + ATP + CoA = malonyl-CoA + AMP + diphosphate
- EC 6.2.1.77: L-lysine--[L-lysyl-carrier protein] ligase. holo-[peptidyl-carrier protein] + L-lysine + ATP = L-lysyl-[peptidyl-carrier protein] + AMP + diphosphate
- EC 6.2.1.78: (3R)-beta-phenylalanine--CoA ligase. (3R)-beta-phenylalanine + ATP + CoA = (3R)-3-amino-3-phenylpropanoyl-CoA + AMP + diphosphate
- EC 6.2.1.n1: Transferred entry: 6.2.1.37 (3-hydroxybenzoate--CoA ligase)
- EC 6.2.1.n2: amino acid--[acyl-carrier-protein] ligase. an L-alpha-amino acid + holo-[ACP] + ATP = an L-alpha-aminoacyl-[ACP] + AMP + diphosphate
- EC 6.2.1.n3: Transferred entry: 6.2.1.76 (malonate--CoA ligase)
